A KEGG ortholog group

## Functional classification
KEGG Orthology (KO) > Not Included in Pathway or Brite > Unclassified: genetic information processing > Viral proteins

The ortholog described above: Bacillus phage recombination exonuclease
KEGG ortholog K27468
